gga-miR-202-5p
Gallus gallus, miRTarBase

Content: experimentally tested microRNA to target interactions; genes are those of the organism named

Repressed targets with strong evidence (1):
- ACSL3 (acyl-CoA synthetase long chain family member 3): Luciferase reporter assay, Microarray, qRT-PCR, ELISA (site GUGAGCUCGGAUCAAAUAGGAAA); PMID 36766213
